Retinoid resistant pathways in lung cancer
The potential of retinoids for combination therapy of lung cancer: Updates and future directions. Surya Kant Tripathi, et al. Pharmacol Res. ;147:104331-104331. PMC7066582, F4

Lung tumour inducing cells (TICs) or cancer stem cells (CSCs) positive for CD133+/CXCR4+ are sensitive to retinoids via inhibition of the PI3K-Akt pathway. However, CD133+/CXCR4− lung TICs/CSCs exhibit resistance to retinoid treatment. How CD133+/CXCR4- lung TICs/CSCs modulate the PI3K-Akt pathway during retinoid treatment and the potential to target this pathway is an active area of research.

Possible Mus musculus genes, matched automatically to the figure's text: Cxcr4, Bc1, Crabp2
